MNXR200650: lipid IVA 3-deoxy-D-manno-octulosonic acid transferase

Reaction: CMP (MNXM1103302) + alpha-Kdo-(2->6)-lipid IVA (Vibrio cholerae serogroup O1 El Tor) (MNXM1559801) + 3 H(+) (MNXM1) = CMP-3-deoxy-alpha-D-manno-octulosonic acid (MNXM1364524) + lipid IVA (Vibrio cholerae serogroup O1 El Tor) (MNXM1560209)
Mass and charge balanced.
Compounds:
- CMP (MNXM1103302; chebi:60377), C9H12N3O8P, charge -2, SMILES NC1=NC(=O)N([C@@H]2O[C@H](COP(=O)([O-])[O-])[C@@H](O)[C@H]2O)C=C1
- alpha-Kdo-(2->6)-lipid IVA (Vibrio cholerae serogroup O1 El Tor) (MNXM1559801; metacycM:CPD-25706), C72H129N2O30P2, charge -5, SMILES CCCCCCCCCCC[C@@H](O)CC(=O)N[C@H]1[C@H](OC[C@H]2O[C@H](OP(=O)([O-])[O-])[C@H](NC(=O)C[C@H](O)CCCCCCCCCCC)[C@@H](OC(=O)C[C@H](O)CCCCCCCCC)[C@@H]2O)O[C@H](CO[C@]2(C(=O)[O-])C[C@@H](O)[C@@H](O)[C@@H]([C@H](O)CO)O2)[C@@H](OP(=O)([O-])[O-])[C@@H]1OC(=O)C[C@H](O)CCCCCCCCC
- H(+) (MNXM1; mnx:PROTON), H, charge 1, SMILES [H+]
- CMP-3-deoxy-alpha-D-manno-octulosonic acid (MNXM1364524; chebi:18014), C17H26N3O15P, charge 0, SMILES NC1=NC(=O)N([C@@H]2O[C@H](COP(=O)(O)O[C@]3(C(=O)O)C[C@@H](O)[C@@H](O)[C@@H]([C@H](O)CO)O3)[C@@H](O)[C@H]2O)C=C1
- lipid IVA (Vibrio cholerae serogroup O1 El Tor) (MNXM1560209; metacycM:CPD2G6Z-5), C64H118N2O23P2, charge -4, SMILES CCCCCCCCCCC[C@@H](O)CC(=O)N[C@H]1[C@H](OC[C@H]2O[C@H](OP(=O)([O-])[O-])[C@H](NC(=O)C[C@H](O)CCCCCCCCCCC)[C@@H](OC(=O)C[C@H](O)CCCCCCCCC)[C@@H]2O)O[C@H](CO)[C@@H](OP(=O)([O-])[O-])[C@@H]1OC(=O)C[C@H](O)CCCCCCCCC
EC numbers: 2.4.99.12 (lipid IVA 3-deoxy-D-manno-octulosonic acid transferase)

The same reaction in each source database:
- MetaCyc RXN2G6Z-2: CMP-3-deoxy-beta-D-manno-octulosonate + lipid IVA (Vibrio cholerae serogroup O1 El Tor) => alpha-Kdo-(2->6)-lipid IVA (Vibrio cholerae serogroup O1 El Tor) + CMP + H+
